gellan degradation (MetaCyc pathway; reactions matched in BKMS-react)

1. beta-D-4-deoxy-Delta4-GlcAp-(1->4)-beta-D-Glcp-(1->4)-alpha-L-Rhap-(1->3)-D-Glcp + H2O = 5-dehydro-4-deoxy-D-glucuronate + beta-D-Glcp-(1->4)-alpha-L-Rhap-(1->3)-D-Glcp
   enzyme: gellan tetrasaccharide unsaturated glucuronosyl hydrolase (EC 3.2.1.179)
   note: natural substrates
   ids: MetaCyc RXN-12270; BRENDA BR49492
2. gellan = unsaturated gellan tetrasaccharide
   enzyme: gellan lyase (EC 4.2.2.25)
   note: natural substrates
   ids: MetaCyc RXN-12269
Gene names in square brackets are Swiss-Prot proteins with that EC number.